# DYTN
Organism: Homo sapiens
Identifier: A2CJ06
Protein name: Dystrotelin

Regulation collected from pathway and interaction resources:
- FOXP3 (Forkhead box protein P3) regulates transcription of DYTN [HTRIdb; PMID 20554955]

Intercellular roles and location: plasma membrane